hsa-miR-642a-5p
Mus musculus, miRTarBase

Content: experimentally tested microRNA to target interactions; genes are those of the organism named

Weak evidence from HITS-CLIP聽, PMID 24038734 (1):
Mapk8ip2
